REEP5-ZFYVE27 complex
Homo sapiens, CORUM

Protrudin is an integral membrane protein that regulates polarized vesicular trafficking in neurons. It possesses a hairpin domain and interacts with HSP-related proteins including myelin proteolipid protein 1 (SPG2), atlastin-1 (SPG3A), REEP1 (SPG31), REEP5 (similar to REEP1), Kif5A (SPG10), Kif5B, Kif5C, andreticulon 1, 3, and 4 (similar to reticulon 2, SPG12). Membrane topology analysis indicated that one of three hydrophobic segments of protrudin forms a hydrophobic hairpin domain similar to those of other SPG proteins. Protrudin was found to localize predominantly to the tubular endoplasmic reticulum (ER), and forced expression of protrudin promoted the formation and stabilization of the tubular ER network. Protrudin facilitates the interaction of Kif5 with Rab11, VAP family proteins, Surf4, and reticulon proteins, suggesting that it serves as an adaptor protein and that the protrudin-Kif5 complex contributes to the transport of these proteins in neurons.

Synonyms: Protrudin-REEP5 complex; REEP5-SPG33 complex
Functions: endoplasmic reticulum; vesicle-mediated transport; endoplasmic reticulum tubular network formation; endoplasmic reticulum tubular network maintenance
Disease: The protrudin gene (ZFYVE27) is mutated in a subset of individuals with hereditary spastic paraplegia (HSP), and protrudin is therefore also referred to as spastic paraplegia 33 (SPG33). It is suggested that protrudin contributes to the regulation of ER morphology and function, and that its deregulation by mutation is a causative defect in HSP.
Cell line: HEK293T cells
Purification: coimmunoprecipitation
Reference: PMID 24668814

Subunits (2):
- REEP5 (receptor accessory protein 5): Receptor expression-enhancing protein 5
- ZFYVE27 (zinc finger FYVE-type containing 27): Protrudin
